MNXR183425: reaction in the MetaNetX namespace

Reaction: AH2 (MNXM1102421) + CO2 (MNXM13) + diacetyl (MNXM1467) = (2S)-2-acetolactate (MNXM1103847) + A (MNXM35)
Not balanced or not checked.

The same reaction in each source database:
- ModelSEED rxn40288: A + (S)-2-Acetolactate = CO2 + DTYL + AH2
